sodium arsenite (part 6 of 66)
Homo sapiens, Comparative Toxicogenomics Database, MeSH C017947

- STAT1 (PMID 19168569)
- STAT3 (PMID 26101800)
- TARDBP (PMID 39536963)
- TP53 (PMID 16614167)

Sodium arsenite results in decreased methylation of gene:
- ADGRG1, ANKDD1A, ARMCX2, CBLC, CDX4, CENPA, DDR1, DNAAF6, DYSF, ENTPD1, SACK1A, FOSL1, HTR3D, KCNAB2, KLHL34, KRT13, KRT5, LCN2, MCF2L, MSLN, MYEOV, NF1, OVOL1, PCYT1B, PLCE1, PLEKHS1, PLPPR4, PPL, PROM2, RBBP8NL, RLN1, SDCBP2, TNS4, UGT1A6, XDH, ZBED2, ZNF575, ZNF597 (PMID 24570342)
- AKT2, CASP8, CD247, DAB2IP, DUSP4, EML4, NDRG2, RRM1, TP53, UCHL1 (PMID 25199682)
- CDH12 (PMID 28336213)

Sodium arsenite affects the localization of protein:
- EIF4A1, EIF4B, EIF4E, FXR1, PABPC1, TIA1 (PMID 16951406)
- AKAP9, CAPRIN1, CCAR1, G3BP1 (PMID 19073175)
- BCL3, NFKB2 (PMID 20420878)
- CARM1, PRMT1 (PMID 23699174)
- ELAVL1, TARDBP (PMID 22879928)
- FLT1, KDR (PMID 29044176)
- HDLBP, TSC2 (PMID 33888601)
- RPA1, UBE2B (PMID 36087615)
- AHR (PMID 28189647)
- AIFM1 (PMID 36958258)
- BACH1 (PMID 23738048)
- BAX (PMID 17849503)
- CTNNB1 (PMID 22859221)
- CYCS (PMID 19536524)
- DEF6 (PMID 22829599)
- FOXO1 (PMID 24535192)
- HAX1 (PMID 23164465)
- HDAC6 (PMID 22367689)
- KEAP1 (PMID 23589329)
- NFATC1 (PMID 29528074)
- NFE2L1 (PMID 20805060)
- NFE2L2 (PMID 16959797)
- NFKB1 (PMID 29039521)
- PDX1 (PMID 9873045)
- RBM4 (PMID 17284590)
- RELA (PMID 22706169)
- SLC2A3 (PMID 38067110)
- SPATS2L (PMID 19005571)
- TNFSF10 (PMID 17545621)
- TP53 (PMID 19010883)
- ZFP36 (PMID 15944294)

Sodium arsenite results in increased stability of mRNA:
- AFF4, ASAP1-IT1, CALD1, CARMN, CD44, COL12A1, CSKMT, DDX52, DDX59, DTWD1, EGR1, EID3, EIF3C, EML4, EMP1, FBXL5, FOS, GATA3, GMEB1, KRTAP1-3, LMCD1, LMO7, LRRFIP1, MACF1, MAP3K8, MED18, MIR155HG, MLX, NAMPT, NASP, NAV1, PARVA, PPP1R3B, PTGER4, RBM6, SAP30, SEC24D, SMG1P1, TCF12, TENT2, UBC, ZFAND5 (PMID 25493608)

Sodium arsenite affects the expression of protein:
- ARAF, BRAF, ELK1, ERBB2, KRAS (PMID 17384772)
- FTO, METTL14, METTL3, WTAP (PMID 29680375)
- IKBKB, NFKB1, NFKBIA, RELA (PMID 29528074)
- DDIT3, PLIN1, SREBF1 (PMID 27932253)
- CDKN1A, FOXO3 (PMID 30123091)
- FOS, FOSL1 (PMID 20006635)
- HSPA5, TJP1 (PMID 34032870)
- KRT18, TP63 (PMID 20056578)
- MLH1, MSH2 (PMID 28690196)
- ABCC2 (PMID 24391030)
- ASPH (PMID 38228842)
- BAX (PMID 36958258)
- CCND1 (PMID 21642427)
- CDH1 (PMID 27224422)
- FOLR1 (PMID 30664189)
- HDAC1 (PMID 38146662)
- PDIA3 (PMID 21925251)
- PRKCD (PMID 20082316)
- PTEN (PMID 33256086)
- SOD1 (PMID 32301004)
- SQSTM1 (PMID 34861471)

Sodium arsenite results in increased methylation of gene:
- ACKR3, ACVR1, AOC1, BMAL2, BSG, GCHFR, GLRA2, HOXB2, IGFBP5, IRS1, MYADM, NCOR2, PITPNM2, RPS6KC1, SULT1A1, TCEAL8, TNXB, TRPV4, ZMYND10, ZNF696 (PMID 24570342)
- ACTA2, HOXB5, NAT1, NDRG1, OXTR, PTPN9, TERT (PMID 25199682)
- BRCA1 (PMID 30664189)
- CDKN2A (PMID 11825526)
- MIR199A1 (PMID 31170415)
- PPM1L (PMID 28336213)

Sodium arsenite results in decreased expression of:
- MIR124, MIR126, MIR132, MIR137, MIR138, MIR139, MIR149, MIR186, MIR191, MIR192, MIR194, MIR199A, MIR212, MIR218, MIR24-2, MIR26A1, MIR26B, MIR30A, MIR30C, MIR30E, MIR335, MIR664A, LILRB1 (PMID 39571964)
- SOCS1, SOCS3, STAT1, STAT3 (PMID 17224793)
- ALDOB, CYP1A2 (PMID 23052196)

Sodium arsenite results in decreased methylation of intron:
- ABCA12, ASNS, BIRC3, BOK-AS1, CC2D2A, CLIC2, COL16A1, DMKN, FBLN1, GTF2IRD1, IGFBP3, JAKMIP3, KIAA1671, LINC00673, LINC02141, LINC02906, MTHFD2, PLA1A, RAB37, RAP1GAP, RELB, SLC52A3, SUPT3H (PMID 32844245)

Sodium arsenite results in increased methylation of promoter:
- MIR141, MIR200A, MIR200B, MIR200C, MIR429 (PMID 21292642)
- GSTP1, OGG1 (PMID 33388378)
- PPME1, PRDX1 (PMID 28336213)
- ABCA1 (PMID 31150806)
- DAPK1 (PMID 17683884)
- ERRFI1 (PMID 35850069)
- FOXP3 (PMID 32905139)
- KEAP1 (PMID 26409248)
- MSH2 (PMID 26581878)
- RECK (PMID 21167264)
- TP53 (PMID 22551203)
- UGT2B7 (PMID 32844245)

Sodium arsenite results in increased methylation of intron:
- ADCY5, AHDC1, B3GNT3, CACNA1C-AS2, CASP16P, CLDN14, CYP1A2, FGL1, GATM, JAKMIP2-AS1, KIF15, MYT1, RNF125, RORA, SH3PXD2A, SORBS2, ST6GAL1, TF (PMID 32844245)

Sodium arsenite results in decreased activity of protein:
- ACHE, G6PD, SOD1 (PMID 29732668)
- CLU, MRPL22, PCBP1 (PMID 30528433)
- CAT (PMID 26878773)
- CDC25B (PMID 20025242)
- CYP1A2 (PMID 11162773)
- GSR (PMID 24970285)
- INS (PMID 29526746)
- MAPK10 (PMID 23219847)
- PARP1 (PMID 19056730)
- PGR (PMID 9879984)
- RELA (PMID 12676792)
- TERT (PMID 22199297)

Sodium arsenite results in decreased phosphorylation of protein:
- AKT1, MAPK1, MAPK3, MTOR, STAT1, STAT3 (PMID 29039521)
- EIF4EBP1, RPS6KB1 (PMID 22869613)
- GSK3B (PMID 20043101)
- HSF1 (PMID 24412756)
- INSR (PMID 34118311)
- PRKCD (PMID 20082316)
- RB1 (PMID 32890875)
- TP53 (PMID 22706169)

Sodium arsenite results in increased expression of protein modified form:
- MAPK1, MAPK8, NFKBIA, RELA (PMID 23219847)
- ATF2 (PMID 23591579)
- CASP3 (PMID 22706169)
- CASP9 (PMID 35142421)
- GSK3B (PMID 16054901)
- H2AX (PMID 32866568)
- JUN (PMID 26404762)
- MAPK3 (PMID 24431212)
- PCNA (PMID 24866292)
- SRSF3 (PMID 24284797)
- TP53 (PMID 16338954)

Sodium arsenite results in increased expression of:
- MIR222, MIR296, MIR29B, MIR490, MIR499A (PMID 39571964)
- CDH1, VIM (PMID 25804888)
- CD14 (PMID 15710175)
- GADD45A (PMID 14514659)
- MIR150 (PMID 38689138)
- MIR29A (PMID 29107899)
- MYC (PMID 9219559)
- SNAI1 (PMID 23069812)

Sodium arsenite results in increased methylation of exon:
- ACE, APOH, CPAMD8, HABP2, HPD, MARVELD3, PECR, SERPINC1, SERPINF1, SLC17A9, SPNS2 (PMID 32844245)

Sodium arsenite results in increased expression of mRNA alternative form:
- AK2, DHRS2, GPNMB, IL4, NAMPT, NR4A3, PIR, SLC39A3 (PMID 21281968)
- HIPK3 (PMID 39771098)
- LRP6 (PMID 29216394)
- TRIB3 (PMID 19505541)

Sodium arsenite results in increased secretion of protein:
- CCL2, IL6 (PMID 15689417)
- CSF2, TGFA (PMID 8917704)
- CXCL8 (PMID 26008221)
- LDHA (PMID 38100851)
- MMP2 (PMID 19933942)
- MMP9 (PMID 15504454)
- TGFB1 (PMID 33241020)
- TNF (PMID 26220687)
- VEGFA (PMID 12703962)

Sodium arsenite affects the activity of protein:
- FOS, FOSL1, JUN (PMID 14523996)
- NR3C1, NR3C2, PGR (PMID 17173375)
- CASP3 (PMID 23994116)
- DDX3X (PMID 27058758)
- FASLG (PMID 18977016)

Sodium arsenite results in decreased methylation of promoter:
- APOC3, FABP1, SREBF1 (PMID 39746780)
- LAMA1, LUARIS (PMID 32844245)
- CORO1B (PMID 28336213)
- CXCL8 (PMID 26008221)
- LCN2 (PMID 24570342)

Sodium arsenite results in increased cleavage of protein:
- CASP2, CASP7 (PMID 21642427)
- CASP8, CASP9 (PMID 24100277)
- BAX (PMID 34861471)
- CASP12 (PMID 33241020)
- CASP3 (PMID 16614167)
- PARP1 (PMID 15028728)

Sodium arsenite results in decreased stability of mRNA:
- ATXN1L, DNMBP, LPCAT1, RFFL, SPSB1, ZBTB34, ZFP28 (PMID 25493608)

Sodium arsenite results in decreased expression of protein modified form:
- FOXO3, JUN, MAPK10 (PMID 23219847)
- CASP3, TP53 (PMID 22706169)

Sodium arsenite results in increased methylation of mRNA:
- MIR3147, MIR373, MIR429 (PMID 37061066)
- PHLPP2 (PMID 36444808)
- SOCS3 (PMID 36368553)

Sodium arsenite affects the phosphorylation of protein:
- BCL2, CDK1 (PMID 18501396)
- MTF1 (PMID 24962574)
- PRKAA1 (PMID 30123091)

Sodium arsenite results in increased localization of protein:
- EIF4A3, FMR1 (PMID 37619790)
- NFE2L2 (PMID 16775837)
- RAC1 (PMID 18182400)

Sodium arsenite results in decreased methylation of exon:
- FOSB, IFITM10, LINC00528, SLCO2A1 (PMID 32844245)

Sodium arsenite affects the expression of:
- LIN28A, MYC, NOTCH2, POU5F1 (PMID 23052196)

Sodium arsenite affects the splicing of mRNA:
- POLDIP3, UNC13A (PMID 39536963)
- ABCG2 (PMID 25879800)

Sodium arsenite results in increased stability of protein:
- CCNB1, PTTG1 (PMID 18501396)
- HIF1A (PMID 19074761)

Sodium arsenite results in increased expression of protein alternative form:
- CDH1 (PMID 30137596)
- CYLD (PMID 23562784)
- MDM2 (PMID 29319823)

Sodium arsenite results in increased localization of mRNA:
- EIF4A3, FMR1 (PMID 37619790)
- JUN (PMID 10910055)

Sodium arsenite results in decreased degradation of mRNA:
- MYC, SIRT1, VHL (PMID 24106086)

Sodium arsenite results in increased expression of mRNA modified form:
- RIPK2, TRA2B (PMID 24865968)
- SRSF3 (PMID 24284797)

Sodium arsenite affects the localization of mRNA:
- ATF4 (PMID 33308477)
- CDK6 (PMID 37350228)

Sodium arsenite results in decreased cleavage of protein:
- CASP3 (PMID 33261869)
- PARP1 (PMID 32890875)

Sodium arsenite results in increased mutagenesis of gene:
- DHFR (PMID 12802802)
- MT-ND2 (PMID 27908234)

Sodium arsenite results in decreased ubiquitination of protein:
- HIF1A (PMID 27287256)
- PCNA (PMID 36087615)

Sodium arsenite results in decreased susceptibility to protein:
- IL1B (PMID 8903404)
- INS (PMID 37956786)

Sodium arsenite affects the expression of protein modified form:
- MAP2K1, MAP2K2 (PMID 17384772)

Sodium arsenite results in increased methylation of 5' UTR:
- RPL26, RPL27 (PMID 37061066)

Sodium arsenite results in increased methylation of 3' UTR:
- RPS3A, UBA52 (PMID 37061066)

Sodium arsenite results in increased oxidation of protein:
- TXN, TXN2 (PMID 16337887)

Sodium arsenite results in decreased secretion of protein:
- ANGPT1 (PMID 19622383)

Sodium arsenite results in increased mutagenesis of protein:
- CD59 (PMID 17045307)

Sodium arsenite results in decreased expression of mRNA alternative form:
- CDKN2A (PMID 24816914)

Sodium arsenite results in decreased expression of protein alternative form:
- CDKN2A (PMID 24816914)

Sodium arsenite results in decreased methylation of protein:
- H3-4 (PMID 19371620)

Sodium arsenite results in increased methylation of protein:
- H3-4 (PMID 19371620)

Sodium arsenite results in decreased acetylation of protein:
- H4C14 (PMID 19732783)

Sodium arsenite results in decreased hydroxylation of protein:
- HIF1A (PMID 19074761)

Sodium arsenite results in increased secretion of protein modified form:
- ICAM1 (PMID 28973481)

Sodium arsenite results in decreased phosphorylation of protein mutant form:
- LRRK2 (PMID 24942733)

Sodium arsenite results in increased lipidation of protein:
- MAP1LC3B (PMID 36958258)

Sodium arsenite results in increased sumoylation of protein:
- NUCLEOLIN (PMID 25561743)

Sodium arsenite results in increased activity of promoter:
- NFE2L2 (PMID 21643505)

Sodium arsenite results in decreased degradation of protein:
- NFKBIA (PMID 16497974)

Sodium arsenite results in increased degradation of protein:
- PARP1 (PMID 12614848)

Sodium arsenite results in increased ubiquitination of protein:
- TARDBP (PMID 31780563)

Sodium arsenite results in decreased stability of protein:
- TET2 (PMID 38185084)

Sodium arsenite results in decreased expression of protein mutant form:
- TP53 (PMID 21454520)

Sodium arsenite results in increased ribosylation of protein:
- TP53 (PMID 20036271)

Interactions in context:
- [[sodium arsenite results in increased abundance of Arsenic] co-treated with [manganese chloride results in increased abundance of Manganese]] results in decreased expression of AAAS mRNA (PMID 39836092)
- [sodium arsenite results in increased abundance of Arsenic] which results in decreased expression of AAAS mRNA (PMID 39836092)
- [[sodium arsenite results in increased abundance of Arsenic] co-treated with [manganese chloride results in increased abundance of Manganese]] results in increased expression of AACS mRNA (PMID 39836092)
- [sodium arsenite results in increased abundance of Arsenic] which results in decreased expression of AAMDC mRNA (PMID 39836092)
- [[sodium arsenite results in increased abundance of Arsenic] co-treated with [manganese chloride results in increased abundance of Manganese]] results in increased expression of AASDHPPT mRNA (PMID 39836092)
- [sodium arsenite results in increased abundance of Arsenic] which results in increased expression of AASDHPPT mRNA (PMID 39836092)
- MIR2909 mRNA affects the reaction [sodium arsenite results in increased expression of AATF protein] (PMID 23562784)
- [[sodium arsenite results in increased abundance of Arsenic] co-treated with [manganese chloride results in increased abundance of Manganese]] results in increased expression of AATF mRNA (PMID 39836092)
- [sodium arsenite results in increased abundance of Arsenic] which results in increased expression of AATF mRNA (PMID 39836092)
- Acetylcysteine inhibits the reaction [sodium arsenite results in decreased expression of ABCA1 mRNA] (PMID 31150806)
- Acetylcysteine inhibits the reaction [sodium arsenite results in decreased expression of ABCA1 protein] (PMID 31150806)
- Acetylcysteine inhibits the reaction [sodium arsenite results in increased methylation of ABCA1 promoter] (PMID 31150806)
- Decitabine inhibits the reaction [sodium arsenite results in decreased expression of ABCA1 mRNA] (PMID 31150806)
- Decitabine inhibits the reaction [sodium arsenite results in decreased expression of ABCA1 protein] (PMID 31150806)
- [sodium arsenite results in increased abundance of Arsenic] which results in increased expression of ABCA1 mRNA (PMID 39836092)
- [[sodium arsenite results in increased abundance of Arsenic] co-treated with [manganese chloride results in increased abundance of Manganese]] results in decreased expression of ABCA2 mRNA (PMID 39836092)
- Acetylcysteine inhibits the reaction [sodium arsenite results in decreased expression of ABCA5 mRNA] (PMID 31004932)
- [[sodium arsenite results in increased abundance of Arsenic] co-treated with [manganese chloride results in increased abundance of Manganese]] results in decreased expression of ABCA5 mRNA (PMID 39836092)
- [sodium arsenite results in increased abundance of Arsenic] which results in decreased expression of ABCA5 mRNA (PMID 39836092)
- [[sodium arsenite results in increased abundance of Arsenic] co-treated with [manganese chloride results in increased abundance of Manganese]] results in decreased expression of ABCA7 mRNA (PMID 39836092)
- [sodium arsenite results in increased abundance of Arsenic] which results in decreased expression of ABCA7 mRNA (PMID 39836092)
- Dactinomycin inhibits the reaction [sodium arsenite results in increased expression of ABCB1 mRNA] (PMID 1967174)
- Dichlororibofuranosylbenzimidazole inhibits the reaction [sodium arsenite results in increased expression of ABCB1 protein] (PMID 16121039)
- sodium arsenite promotes the reaction [ABCB1 protein results in increased secretion of calcein AM] (PMID 16121039)
- [sodium arsenite results in increased expression of ABCB1 protein] which results in decreased susceptibility to Vinblastine (PMID 1967174)
- [Verapamil binds to and results in decreased activity of ABCB1 protein] inhibits the reaction [sodium arsenite promotes the reaction [ABCB1 protein results in increased secretion of calcein AM]] (PMID 16121039)
- ABCB6 inhibits the reaction [[Amitrole results in decreased activity of CAT protein] which results in increased susceptibility to sodium arsenite] (PMID 21266531)
- ABCB6 protein results in decreased susceptibility to sodium arsenite (PMID 21266531, 25202056)
- [[sodium arsenite results in increased abundance of Arsenic] co-treated with [manganese chloride results in increased abundance of Manganese]] results in increased expression of ABCB6 mRNA (PMID 39836092)
- [sodium arsenite results in increased abundance of Arsenic] which results in increased expression of ABCB6 mRNA (PMID 39836092)
- ABCC1 protein affects the susceptibility to sodium arsenite (PMID 12731862)
- ABCC1 protein results in decreased susceptibility to sodium arsenite (PMID 10685512, 11278867, 25202056)
- sodium arsenite promotes the reaction [ABCC1 protein binds to CAPRIN1 protein] (PMID 33939924)
- [sodium arsenite results in increased abundance of Arsenic] which results in decreased expression of ABCC10 mRNA (PMID 39836092)
- ABCC2 results in decreased susceptibility to sodium arsenite (PMID 16672223)
- [sodium arsenite results in increased abundance of arsenite] which results in increased expression of ABCC2 mRNA (PMID 32076005)
- SPDL1 protein promotes the reaction [sodium arsenite results in increased expression of ABCC2 protein] (PMID 24391030)
- [[sodium arsenite results in increased abundance of Arsenic] co-treated with [manganese chloride results in increased abundance of Manganese]] results in decreased expression of ABCD4 mRNA (PMID 39836092)
- [sodium arsenite results in increased abundance of Arsenic] which results in decreased expression of ABCD4 mRNA (PMID 39836092)
- [[sodium arsenite results in increased abundance of Arsenic] co-treated with [manganese chloride results in increased abundance of Manganese]] results in increased expression of ABCE1 mRNA (PMID 39836092)
- sodium arsenite results in decreased expression of and results in increased activity of ABCF1 protein (PMID 30528433)
- [[sodium arsenite results in increased abundance of Arsenic] co-treated with [manganese chloride results in increased abundance of Manganese]] results in increased expression of ABHD16A mRNA (PMID 39836092)
- [sodium arsenite results in increased abundance of Arsenic] which results in increased expression of ABHD16A mRNA (PMID 39836092)
- [[sodium arsenite results in increased abundance of Arsenic] co-treated with [manganese chloride results in increased abundance of Manganese]] results in decreased expression of ABHD2 mRNA (PMID 39836092)
- [sodium arsenite results in increased abundance of Arsenic] which results in decreased expression of ABHD2 mRNA (PMID 39836092)
- [[sodium arsenite results in increased abundance of Arsenic] co-treated with [manganese chloride results in increased abundance of Manganese]] results in increased expression of ABHD4 mRNA (PMID 39836092)
- [[sodium arsenite results in increased abundance of Arsenic] co-treated with [manganese chloride results in increased abundance of Manganese]] results in increased expression of ABLIM1 mRNA (PMID 39836092)
- [sodium arsenite results in increased abundance of Arsenic] which results in increased expression of ABLIM1 mRNA (PMID 39836092)
- [sodium arsenite results in increased abundance of Arsenic] which results in decreased expression of ABR mRNA (PMID 39836092)
- [sodium arsenite results in increased abundance of Arsenic] which results in increased expression of ABTB2 mRNA (PMID 39836092)
- [sodium arsenite results in increased abundance of Arsenic] which results in decreased expression of ACAA2 mRNA (PMID 39836092)
- [[sodium arsenite results in increased abundance of Arsenic] co-treated with [manganese chloride results in increased abundance of Manganese]] results in decreased expression of ACACA mRNA (PMID 39836092)
- [sodium arsenite results in increased abundance of Arsenic] which results in decreased expression of ACACA mRNA (PMID 39836092)
- [[sodium arsenite results in increased abundance of Arsenic] co-treated with [manganese chloride results in increased abundance of Manganese]] results in decreased expression of ACAD8 mRNA (PMID 39836092)
- [sodium arsenite results in increased abundance of Arsenic] which results in decreased expression of ACAD8 mRNA (PMID 39836092)
- [[sodium arsenite results in increased abundance of Arsenic] co-treated with [manganese chloride results in increased abundance of Manganese]] results in decreased expression of ACAD9 mRNA (PMID 39836092)
- [sodium arsenite results in increased abundance of Arsenic] which results in decreased expression of ACAD9 mRNA (PMID 39836092)
- [[sodium arsenite results in increased abundance of Arsenic] co-treated with [manganese chloride results in increased abundance of Manganese]] results in decreased expression of ACAP3 mRNA (PMID 39836092)
- [sodium arsenite results in increased abundance of Arsenic] which results in decreased expression of ACAT2 mRNA (PMID 39836092)
- [[sodium arsenite results in increased abundance of Arsenic] co-treated with [manganese chloride results in increased abundance of Manganese]] results in increased expression of ACBD3 mRNA (PMID 39836092)
- [sodium arsenite results in increased abundance of Arsenic] which results in increased expression of ACBD3 mRNA (PMID 39836092)
- [sodium arsenite results in increased abundance of Arsenic] which results in increased expression of ACBD5 mRNA (PMID 39836092)
- [[sodium arsenite results in increased abundance of Arsenic] co-treated with [manganese chloride results in increased abundance of Manganese]] results in decreased expression of ACBD6 mRNA (PMID 39836092)
- ERN1 affects the reaction [sodium arsenite results in increased expression of ACE mRNA] (PMID 28973481)
- HIF1A affects the reaction [sodium arsenite results in increased expression of ACE mRNA] (PMID 28973481)
- sodium arsenite promotes the reaction [[XBP1 protein binds to HIF1A protein] which binds to ACE enhancer] (PMID 28973481)
- XBP1 affects the reaction [sodium arsenite results in increased expression of ACE mRNA] (PMID 28973481)
- [sodium arsenite results in increased abundance of Arsenic] which results in decreased expression of ACE2 mRNA (PMID 36669534)
- [sodium arsenite results in increased abundance of Arsenic] which results in decreased expression of ACE2 protein (PMID 36669534)
- [[sodium arsenite results in increased abundance of Arsenic] co-treated with [manganese chloride results in increased abundance of Manganese]] results in increased expression of ACER3 mRNA (PMID 39836092)
- protocatechualdehyde inhibits the reaction [sodium arsenite results in decreased activity of ACHE protein] (PMID 29732668)
- [[sodium arsenite results in increased abundance of Arsenic] co-treated with [manganese chloride results in increased abundance of Manganese]] results in decreased expression of ACOT2 mRNA (PMID 39836092)
- [[sodium arsenite results in increased abundance of Arsenic] co-treated with [manganese chloride results in increased abundance of Manganese]] results in increased expression of ACOT7 mRNA (PMID 39836092)
- [sodium arsenite results in increased abundance of Arsenic] which results in increased expression of ACOT7 mRNA (PMID 39836092)
- [[sodium arsenite results in increased abundance of Arsenic] co-treated with [manganese chloride results in increased abundance of Manganese]] results in increased expression of ACOX3 mRNA (PMID 39836092)
- [[sodium arsenite results in increased abundance of Arsenic] co-treated with [manganese chloride results in increased abundance of Manganese]] results in decreased expression of ACSF2 mRNA (PMID 39836092)
- [sodium arsenite results in increased abundance of Arsenic] which results in decreased expression of ACSF2 mRNA (PMID 39836092)
- ACSL4 protein affects the reaction [sodium arsenite results in decreased expression of GPX4 protein] (PMID 32593899)
- ACSL4 protein affects the reaction [sodium arsenite results in increased expression of IL1B protein] (PMID 32593899)
- ACSL4 protein affects the reaction [sodium arsenite results in increased expression of IL6 protein] (PMID 32593899)
- ACSL4 protein affects the reaction [sodium arsenite results in increased expression of PTGS2 protein] (PMID 32593899)
- ACSL4 protein affects the reaction [sodium arsenite results in increased expression of TNF protein] (PMID 32593899)
- Rosiglitazone inhibits the reaction [sodium arsenite results in increased expression of ACSL4 protein] (PMID 32593899)
- [sodium arsenite co-treated with Tretinoin] results in decreased expression of ACSL4 protein (PMID 39571964)
- [[sodium arsenite results in increased abundance of Arsenic] co-treated with [manganese chloride results in increased abundance of Manganese]] results in increased expression of ACSL4 mRNA (PMID 39836092)
- [sodium arsenite results in increased abundance of Arsenic] which results in increased expression of ACSL4 mRNA (PMID 39836092)
- 2,2',4,4'-tetrabromodiphenyl ether promotes the reaction [[sodium arsenite results in increased abundance of Arsenic] which results in increased expression of ACTA2 mRNA] (PMID 39922519)
- 3-methyladenine inhibits the reaction [sodium arsenite results in increased expression of ACTA2 protein] (PMID 38477077)
- Calcitriol inhibits the reaction [sodium arsenite results in increased expression of ACTA2 protein] (PMID 37968493)
- Chloroquine inhibits the reaction [sodium arsenite results in increased expression of ACTA2 protein] (PMID 38477077)
- epigallocatechin gallate inhibits the reaction [sodium arsenite results in increased expression of ACTA2 mRNA] (PMID 38146662)
- epigallocatechin gallate inhibits the reaction [sodium arsenite results in increased expression of ACTA2 protein] (PMID 38146662)
- ERRFI1 protein inhibits the reaction [sodium arsenite results in increased expression of ACTA2 protein] (PMID 35850069)
- HSPA5 protein affects the reaction [sodium arsenite results in increased expression of ACTA2 protein] (PMID 33241020)
- MIR191 mRNA promotes the reaction [sodium arsenite results in increased expression of ACTA2 protein] (PMID 29277653)
- oxymatrine inhibits the reaction [sodium arsenite results in increased expression of ACTA2 protein] (PMID 33241020)
- RTKI cpd inhibits the reaction [sodium arsenite results in increased expression of ACTA2 protein] (PMID 35850069)
- SESN2 protein affects the reaction [sodium arsenite results in increased expression of ACTA2 protein] (PMID 38477077)
- [sodium arsenite co-treated with and results in increased abundance of Arsenic] promotes the reaction [2,2',4,4'-tetrabromodiphenyl ether results in increased expression of ACTA2 mRNA] (PMID 39922519)
- [sodium arsenite results in increased abundance of Arsenic] which results in increased expression of ACTA2 mRNA (PMID 39922519)
- sodium arsenite results in increased expression of and affects the localization of ACTA2 protein (PMID 30191986)
- [sodium arsenite co-treated with Tretinoin] results in increased expression of ACTB protein (PMID 39571964)
- monoisoamyl-2,3-dimercaptosuccinate inhibits the reaction [sodium arsenite results in decreased expression of ACTC1 mRNA] (PMID 19615344)
- [sodium arsenite co-treated with Tretinoin] results in increased expression of ACTG1 protein (PMID 39571964)
- sodium arsenite promotes the reaction [ACTG1 protein binds to CAPRIN1 protein] (PMID 33939924)
- [sodium arsenite results in increased abundance of arsenite] which results in decreased expression of ACTG1 mRNA (PMID 32076005)
- [sodium arsenite co-treated with Tretinoin] results in increased expression of ACTG2 protein (PMID 39571964)
- [sodium arsenite results in increased abundance of Arsenic] which results in decreased expression of ACTR1B mRNA (PMID 39836092)
- [[sodium arsenite results in increased abundance of Arsenic] co-treated with [manganese chloride results in increased abundance of Manganese]] results in increased expression of ACTR3 mRNA (PMID 39836092)
- [sodium arsenite results in increased abundance of Arsenic] which results in increased expression of ACTR3 mRNA (PMID 39836092)
- [sodium arsenite results in increased abundance of Arsenic] which results in increased expression of ACTR3B mRNA (PMID 39836092)
- [[sodium arsenite results in increased abundance of Arsenic] co-treated with [manganese chloride results in increased abundance of Manganese]] results in increased expression of ACTR6 mRNA (PMID 39836092)
- [sodium arsenite results in increased abundance of Arsenic] which results in increased expression of ACTR6 mRNA (PMID 39836092)
- [sodium arsenite co-treated with Tretinoin] results in decreased expression of ACYP1 protein (PMID 39571964)
- [sodium arsenite results in increased abundance of Arsenic] which results in decreased expression of ADA mRNA (PMID 39836092)
- [sodium arsenite results in increased abundance of Arsenic] which results in decreased expression of ADAM12 mRNA (PMID 39836092)
- [[sodium arsenite results in increased abundance of Arsenic] co-treated with [manganese chloride results in increased abundance of Manganese]] results in increased expression of ADAMTS1 mRNA (PMID 39836092)
- [sodium arsenite results in increased abundance of Arsenic] which results in increased expression of ADAMTS1 mRNA (PMID 39836092)
- sodium arsenite promotes the reaction [ADAMTS12 protein binds to CAPRIN1 protein] (PMID 33939924)
- [[sodium arsenite results in increased abundance of Arsenic] co-treated with [manganese chloride results in increased abundance of Manganese]] results in increased expression of ADAMTS12 mRNA (PMID 39836092)
- [sodium arsenite results in increased abundance of Arsenic] which results in increased expression of ADAMTS12 mRNA (PMID 39836092)
- [[sodium arsenite results in increased abundance of Arsenic] co-treated with [manganese chloride results in increased abundance of Manganese]] results in decreased expression of ADAMTS2 mRNA (PMID 39836092)
- [sodium arsenite results in increased abundance of Arsenic] which results in decreased expression of ADAMTS2 mRNA (PMID 39836092)
- [[sodium arsenite results in increased abundance of Arsenic] co-treated with [manganese chloride results in increased abundance of Manganese]] results in increased expression of ADAMTSL1 mRNA (PMID 39836092)
- [sodium arsenite results in increased abundance of Arsenic] which results in decreased expression of ADAMTSL4 mRNA (PMID 39836092)
- [[sodium arsenite results in increased abundance of Arsenic] co-treated with [manganese chloride results in increased abundance of Manganese]] results in decreased expression of ADAMTSL5 mRNA (PMID 39836092)
- [sodium arsenite results in increased abundance of Arsenic] which results in increased expression of ADAR mRNA (PMID 39836092)
- [[sodium arsenite results in increased abundance of Arsenic] co-treated with [manganese chloride results in increased abundance of Manganese]] results in decreased expression of ADARB1 mRNA (PMID 39836092)
- [sodium arsenite results in increased abundance of Arsenic] which results in decreased expression of ADARB1 mRNA (PMID 39836092)
- [sodium arsenite results in increased abundance of Arsenic] which results in increased expression of ADAT2 mRNA (PMID 39836092)
